Reduced-hemoproteins (cpd28084) in ModelSEED biochemistry

Synonyms: a reduced hemoprotein

MetaCyc Reduced-hemoproteins

Formed in:
- NADPH + H+ + Oxidized-hemoproteins <=> NADP + Reduced-hemoproteins (rxn20266, EC 1.6.2.4)
- Reduced-hemoproteins [inside] <=> Reduced-hemoproteins [outside] (rxn32627)